Regulon: LexA regulon
Species: Mannheimia succiniciproducens MBEL55E
Database: RegPrecise 3
Biological process: SOS response
Effector: DNA damage
Regulator family: LexA
Regulator locus tag: MS0744
Regulog: LexA - Pasteurellales
Regulator type: Transcription factor
Regulation mode: repressor
Size: 10 genes in 8 operons
Method: comparative genomics reconstruction; positions are relative to the first gene's start codon

Regulated operons:
Operon uvrA
  Site: AACTGGATATTTTCACAGTT at -79 (score 5.6)
  uvrA (MS0586): Excinuclease ABC subunit A
Operon ruvA-ruvB
  Site: AACTGGTTATCTATCCAGTT at -65 (score 5)
  ruvA (MS0712): Holliday junction DNA helicase RuvA
  ruvB (MS0713): Holliday junction DNA helicase RuvB
Operon impA
  Sites: ATCTGTTTGTTTATACAGTA at -66 (score 5.2); ACCTGTATAAACAAACAGTT at -40 (score 5.7)
  impA (MS0831): SOS-response transcriptional repressors (RecA-mediated autopeptidases)
Operon recN
  Site: TACTGTATAAAAAAACATAA at -54 (score 5.5)
  recN (MS0741): DNA repair protein RecN
Operon uvrD
  Site: CCCTGTAAAAATAAACAGAT at -31 (score 5.1)
  uvrD (MS1368): ATP-dependent DNA helicase II
Operon ssb
  Site: AACTGTGAAAATATCCAGTT at -92 (score 5.2)
  ssb (MS0585): Single-stranded DNA-binding protein
Operon lexA
  Sites: TCCTGTATATAATGTCAGCA at -11 (score 4.6); TTCTGTACAAAAAAACAGGG at 9 (score 5.1)
  lexA (MS0744): SOS-response repressor and protease LexA (EC 3.4.21.88)
Operon recA-recX
  Site: TACTGTATATTATACCAGTT at -69 (score 5.8)
  recA (MS2243): Recombinase A
  recX (MS2242): Regulatory protein RecX
